BioModels MODEL2021747594: Ma2007_HumanMetabol_wEnergy (part 8 of 13)

Publication: PMID 17882155

896. RE2679: CMP-N-acetylneuraminate + Galactosylceramide <=> CMP + H+ + ganglioside GM4
897. R06522: Ceramide 1-phosphate + H2O <=> N-Acylsphingosine + Orthophosphate
898. R04322: UDP-D-galactose + 2-(2-Hydroxyacyl)sphingosine => UDP + 1-(beta-D-Galactosyl)-2-(2-hydroxyacyl)sphingosine
899. R06521: Sphingosine 1-phosphate + H2O <=> Sphingosine + Orthophosphate
900. R06516: Sphingosine 1-phosphate <=> Ethanolamine phosphate + Hexadecanal
901. R04019: Digalactosylceramide + H2O => Galactosylceramide + Galactose
902. R05105: 3'-Phosphoadenylyl sulfate + Digalactosylceramide => Adenosine 3',5'-bisphosphate + Digalactosylceramidesulfate
903. R06518: Dihydroceramide + H2O <=> Fatty acid + Sphinganine
904. R06528: Phytoceramide + H2O <=> Fatty acid + Phytosphingosine
905. R07129: Dolichyl phosphate D-mannose + (GlcN)1 (Ino(acyl)-P)1 (Man)3 (EtN)1 (P)1 <=> Dolichyl phosphate + (GlcN)1 (Ino(acyl)-P)1 (Man)4 (EtN)1 (P)1
906. R05923: Phosphatidylethanolamine + (GlcN)1 (Ino(acyl)-P)1 (Man)4 (EtN)1 (P)1 <=> Diacylglycerol + (GlcN)1 (Ino(acyl)-P)1 (Man)4 (EtN)2 (P)2
907. R05924: Phosphatidylethanolamine + (GlcN)1 (Ino(acyl)-P)1 (Man)4 (EtN)2 (P)2 <=> Diacylglycerol + (GlcN)1 (Ino(acyl)-P)1 (Man)4 (EtN)3 (P)3
908. R05918: (GlcN)1 (Ino-P)1 + Palmitoyl-CoA <=> (GlcN)1 (Ino(acyl)-P)1 + CoA
909. R05919: Dolichyl phosphate D-mannose + (GlcN)1 (Ino(acyl)-P)1 <=> Dolichyl phosphate + (GlcN)1 (Ino(acyl)-P)1 (Man)1
910. R05920: Phosphatidylethanolamine + (GlcN)1 (Ino(acyl)-P)1 (Man)1 <=> Diacylglycerol + (GlcN)1 (Ino(acyl)-P)1 (Man)1 (EtN)1 (P)1
911. R05921: Dolichyl phosphate D-mannose + (GlcN)1 (Ino(acyl)-P)1 (Man)1 (EtN)1 (P)1 <=> Dolichyl phosphate + (GlcN)1 (Ino(acyl)-P)1 (Man)2 (EtN)1 (P)1
912. R05922: Dolichyl phosphate D-mannose + (GlcN)1 (Ino(acyl)-P)1 (Man)2 (EtN)1 (P)1 <=> Dolichyl phosphate + (GlcN)1 (Ino(acyl)-P)1 (Man)3 (EtN)1 (P)1
913. R00908: beta-Alanine + 2-Oxoglutarate <=> 3-Oxopropanoate + L-Glutamate
914. R03655: ATP + L-Histidine + tRNA(His) => AMP + Pyrophosphate + L-Histidyl-tRNA(His)
915. R01167: L-Histidine => 1H-Imidazole-4-ethanamine + CO2
916. R01168: L-Histidine => Urocanate + NH3
917. R01166: Carnosine + H2O <=> beta-Alanine + L-Histidine
918. RE2081: Acetyl-CoA + Carnosine <=> CoA + H+ + acetylcarnosine
919. R02155: S-Adenosyl-L-methionine + 1H-Imidazole-4-ethanamine => S-Adenosyl-L-homocysteine + N-Methylhistamine
920. R02150: 1H-Imidazole-4-ethanamine + Oxygen + H2O => Imidazole-4-acetaldehyde + NH3 + H2O2
921. R02287: 5-Formiminotetrahydrofolate + L-Glutamate <=> Tetrahydrofolate + N-Formimino-L-glutamate
922. RE3625: Urocanate <=> cis-urocanate
923. RE3631: Glutathione + Urocanate <=> S-[2-carboxy-1-(1H-imidazol-4-yl)ethyl]glutathione
924. R03139: 1,3-Diaminopropane + Oxygen + H2O => beta-Aminopropion aldehyde + NH3 + H2O2
925. R02288: 4-Imidazolone-5-propanoate + H2O <=> N-Formimino-L-glutamate
926. R02914: 4-Imidazolone-5-propanoate <=> Urocanate + H2O
927. R04674: N-Methylhistamine + H2O + Oxygen => Methylimidazole acetaldehyde + NH3 + H2O2
928. R04065: Imidazole-4-acetaldehyde + NAD+ + H2O <=> Imidazole-4-acetate + NADH + H+
929. R00904: beta-Aminopropion aldehyde + NAD+ + H2O <=> beta-Alanine + NADH
930. R04996: Methylimidazole acetaldehyde + NAD+ + H2O <=> Methylimidazoleacetic acid + NADH
931. RE3630: H2O + N-acetyl-S-[2-carboxy-1-(1 H-imidazol-4-yl)ethyl]-L-cysteine <=> Acetate + S-[2-carboxy-1-(1 H-imidazol-4-yl)ethyl]-L-cysteine
932. RE3629: Acetyl-CoA + S-[2-carboxy-1-(1 H-imidazol-4-yl)ethyl]-L-cysteine <=> CoA + H+ + N-acetyl-S-[2-carboxy-1-(1 H-imidazol-4-yl)ethyl]-L-cysteine
933. RE3633: H2O + S-[2-carboxy-1-(1 H-imidazol-4-yl)ethyl]-L-cysteine <=> NH4+ + S-[2-carboxy-1-(1H-imidazol-4-yl)ethyl]-3-thiolactate
934. RE3632: H2O + S-[2-carboxy-1-(1H-imidazol-4-yl)ethyl]glutathione <=> L-Glutamate + Glycine + S-[2-carboxy-1-(1 H-imidazol-4-yl)ethyl]-L-cysteine
935. R02810: Iodide + H2O2 => Iodine + H2O
936. R00389: ATP + Acid + CoA => AMP + Pyrophosphate + Acyl-CoA
937. R00390: ATP + Long-chain carboxylate + CoA <=> AMP + Pyrophosphate + Acyl-CoA
938. R00286: UDPglucose + H2O + NAD+ <=> UDPglucuronate + NADH + H+
939. RE2978: Acyl-CoA + L-Carnitine <=> acylcarnitine + CoA
940. R01242: 3'-Phosphoadenylyl sulfate + Phenol => Adenosine 3',5'-bisphosphate + Aryl sulfate
941. R00507: 3'-Phosphoadenylyl sulfate + H2O => Sulfate + Adenosine 3',5'-bisphosphate
942. R00829: Succinyl-CoA + Acetyl-CoA => CoA + 3-Oxoadipyl-CoA
943. R00602: Methanol + H2O2 => Formaldehyde + H2O
944. R00605: Methanol + NAD+ <=> Formaldehyde + NADH
945. R01384: UDPglucuronate => UDP-D-xylose + CO2
946. R01383: UDPglucuronate + Acceptor => UDP + beta-D-Glucuronoside
947. RE1691: Cyanide + H+ + Thiosulfate <=> Thiocyanate + Sulfite
948. RE0159: Cyanide + H+ + Mercaptopyruvate <=> Pyruvate + Thiocyanate
949. R01761: L-Arabinose <=> L-Ribulose
950. R01526: ATP + D-Ribulose => ADP + D-Ribulose 5-phosphate
951. RE1387: ATP + D-Xylulose <=> ADP + H+ + D-xylulose-1-phosphate
952. R01431: Xylitol + NADP+ <=> D-Xylose + NADPH + H+
953. R01904: Xylitol + NADP+ <=> L-Xylulose + NADPH
954. R02166: Ubiquinol <=> Ubiquinone + H+
955. R02175: Ubiquinone + S-Adenosyl-L-homocysteine => 2-Hexaprenyl-3-methyl-5-hydroxy-6-methoxy-1,4-benzoquinone + S-Adenosyl-L-methionine
956. R02180: 3'-Phosphoadenylyl sulfate + Chondroitin => Adenosine 3',5'-bisphosphate + Chondroitin 4-sulfate
957. R02181: 3'-Phosphoadenylyl sulfate + Chondroitin => Adenosine 3',5'-bisphosphate + Chondroitin 6-sulfate
958. R02292: L-Aspartate 4-semialdehyde + Pyruvate <=> L-2,3-Dihydrodipicolinate + H2O
959. R02404: ATP + Itaconate + CoA => ADP + Orthophosphate + Itaconyl-CoA
960. R02439: ATP + L-Ribulose => ADP + L-Ribulose 5-phosphate
961. R05551: Propenoate + NH3 => Acrylamide + H2O
962. R02452: S-Benzoate coenzyme A + Glycine <=> CoA + Hippurate
963. R02457: D-Ornithine + H2O + Oxygen => 5-Amino-2-oxopentanoic acid + NH3 + H2O2
964. R02468: (-)-Limonene + Oxygen + NADPH + H+ => (-)-trans-Carveol + NADP+ + H2O
965. R02470: (-)-Limonene + Oxygen + NADPH + H+ => Perillyl alcohol + NADP+ + H2O
966. R01758: L-Arabitol + NAD+ <=> L-Arabinose + NADH
967. R01759: L-Arabitol + NADP+ <=> L-Arabinose + NADPH
968. R01903: L-Arabitol + NAD+ <=> L-Xylulose + NADH
969. R02577: Propane-1,2-diol + NADP+ <=> Lactaldehyde + NADPH + H+
970. R02596: Coniferyl alcohol <=> Lignin
971. R02657: 2,5-Dihydroxybenzoate + H2O2 => Gentisate aldehyde + Oxygen + H2O
972. RE1483: H2O + Chondroitin 4-sulfate <=> H+ + Sulfate + Chondroitin
973. RE2513: Cl- + H2O2 <=> H2O + hypochlorite
974. RE2274: H2O + Oxytocin <=> glycinamide + oxytocin 1-8
975. R02894: D-Proline + Oxygen => 1-Pyrroline-2-carboxylate + H2O2
976. R02923: D-Arginine + H2O + Oxygen => 5-Guanidino-2-oxopentanoate + NH3 + H2O2
977. RE0383: L-Gulonate + NADP+ <=> D-Glucuronate + NADPH + H+
978. R02950: 4-Coumarate + Oxygen => 3,4-Dihydroxy-trans-cinnamate + H2O
979. R01579: D-Glutamine + H2O => D-Glutamate + NH3
980. RE2308: H2O + Vasopressin <=> glycinamide + arginine vasopressin 1-8
981. R02771: dTDPglucose <=> dTDP-4-dehydro-6-deoxy-alpha-D-glucose + H2O
982. R02984: dTDPglucose <=> dTDPgalactose
983. R06513: dTDPglucose <=> 4,6-Dideoxy-4-oxo-dTDP-D-glucose + H2O
984. R01492: ATP + Cob(I)alamin + H2O => Orthophosphate + Pyrophosphate + Cobamide coenzyme
985. R03084: 3-Dehydroquinate <=> 3-Dehydroshikimate + H2O
986. R03150: ATP + Myosin light chain => ADP + Myosin light chain phosphate
987. R06728: Cocaine + H2O <=> Ecgonine methyl ester + Benzoate
988. RE1317: NAD+ + L-Iditol <=> NADH + H+ + L-Sorbose
989. RE2127: S-Adenosyl-L-methionine + Hippurate => S-Adenosyl-L-homocysteine + H+ + o-methylhippurate
990. R06740: Cadaverine + H2O + Oxygen => 5-Aminopentanal + NH3 + H2O2
991. RE0702: H2O2 + Thiocyanate <=> H2O + H+ + hypothiocyanite
992. RE1062: H2O + Neurotensin <=> neurotensin 1-10 + neurotensin 11-13
993. R03919: Sinapyl alcohol <=> Lignin
994. RE1860: 2',3'-Cyclic UMP + H2O <=> H+ + 3'-UMP
995. R03162: alpha-D-Fucoside + H2O => Alcohol + 6-Deoxy-L-galactose
996. R03970: 3-Cyano-L-alanine + L-Glutamate => gamma-Glutamyl-beta-cyanoalanine + H2O
997. R03971: 3-Cyano-L-alanine + Glutamate => gamma-Glutamyl-beta-aminopropiononitrile + H2O + CO2
998. R06366: Perillyl aldehyde + H2O + NAD+ <=> Perillic acid + NADH + H+
999. R04007: 4-Coumaryl alcohol <=> Lignin
1000. R04027: N-Methylputrescine + Oxygen => 1-Methylpyrrolinium + H2O2 + NH3
1001. R01071: Phosphoribosyl-ATP + Pyrophosphate => ATP + 5-Phospho-alpha-D-ribose 1-diphosphate
1002. R04112: N-Acetylmuramoyl-Ala + H2O => N-Acetyl-D-muramoate + L-Alanine
1003. R01478: H2O + beta-D-Glucuronoside => D-Glucuronate + Alcohol
1004. R03024: 4-Nitrophenyl phosphate + H2O => 4-Nitrophenol + Orthophosphate
1005. R04247: CTP + (2-Aminoethyl)phosphonate => Pyrophosphate + CMP-2-aminoethylphosphonate
1006. RE2154: NADH + H+ + 5alpha-Pregnane-3,20-dione <=> NAD+ + allopregnanolone
1007. R04201: (2R,4S)-2,4-Diaminopentanoate + NADP+ + H2O => 2-Amino-4-oxopentanoic acid + NADPH + NH3
1008. RE2306: H2O + Thyrotropin releasing hormone <=> 5-Oxo-L-proline + histidyl-prolinamide
1009. R03352: 3-Hydroxy-2-methylpropanoyl-CoA + H2O <=> 3-Hydroxy-2-methylpropanoate + CoA
1010. R03409: Guanosine 3'-diphosphate 5'-triphosphate + H2O => Guanosine 3',5'-bis(diphosphate) + Orthophosphate
1011. R04693: (S)-N-Methylcoclaurine + Oxygen => 3'-Hydroxy-N-methyl-(S)-coclaurine + H2O
1012. R04711: S-Adenosyl-L-methionine + 3-Hexaprenyl-4,5-dihydroxybenzoate => S-Adenosyl-L-homocysteine + 3-Hexaprenyl-4-hydroxy-5-methoxybenzoate
1013. R02655: Gentisate aldehyde + NAD+ + H2O <=> 2,5-Dihydroxybenzoate + NADH
1014. R04922: CMP-N-trimethyl-2-aminoethylphosphonate + Diacylglycerol => CMP + Diacylglyceryl-N-trimethyl-2-aminoethylphosphonate
1015. R04949: Cyanoglycoside + H2O => Cyanohydrin + Glucose
1016. R04998: cis-beta-D-Glucosyl-2-hydroxycinnamate + H2O => cis-2-Hydroxy cinnamate + D-Glucose
1017. R05028: ATP + Undecaprenyl-diphospho-N-acetylmuramoyl-(N-acetylglucosamine)-L- (C05889) + NH3 => ADP + Orthophosphate + Undecaprenyl-diphospho-N-acetylmuramoyl-(N-acetylglucosamine)-L- (C05890)
1018. R05030: ATP + Undecaprenyl-diphospho-N-acetylmuramoyl-(N-acetylglucosamine)-L- (C05893) + NH3 => ADP + Orthophosphate + Undecaprenyl-diphospho-N-acetylmuramoyl-(N-acetylglucosamine)-L- (C05894)
1019. R05033: ATP + Undecaprenyl-diphospho-N-acetylmuramoyl-(N-acetylglucosamine)-L- (C05898) + NH3 => ADP + Orthophosphate + Undecaprenyl-diphospho-N-acetylmuramoyl-(N-acetylglucosamine)-L- (C05899)
1020. R05145: Biotinyl-5'-AMP + Apo-[carboxylase] => AMP + Holo-[carboxylase]
1021. R02531: Lactaldehyde + NAD+ <=> Methylglyoxal + NADH + H+
1022. R00226: (S)-2-Acetolactate + CO2 <=> Pyruvate
1023. R06119: (+)-Limonene + NADPH + H+ + Oxygen => (+)-trans-Carveol + NADP+ + H2O
1024. R05231: 6-Hydroxyhexanoic acid + NADP+ <=> Adipate semialdehyde + NADPH + H+
1025. R04856: Sulfatide + H2O => Galactosylceramide + Sulfate
1026. R01421: Benzoyl phosphate + H2O => Benzoate + Orthophosphate
1027. R02590: CTP + N-Trimethyl-2-aminoethylphosphonate => Pyrophosphate + CMP-N-trimethyl-2-aminoethylphosphonate
1028. R05220: Cob(I)yrinate a,c diamide + ATP => Adenosyl cobyrinate a,c diamide + Pyrophosphate + Orthophosphate
1029. R05259: Parathion + H2O => Paraoxon + Hydrogen sulfide
1030. R05421: Parathion + H2O => Diethylthiophosphoric acid + 4-Nitrophenol
1031. R05548: Paraoxon + H2O => Diethylphosphoric acid + 4-Nitrophenol
1032. R05286: Chloroacetaldehyde + NAD+ + H2O <=> Chloroacetic acid + NADH
1033. RE2474: NADPH + Oxygen + H+ + Diazepam => H2O + NADP+ + Formaldehyde + Nordazepam
1034. RE2473: NADPH + Oxygen + H+ + Diazepam => H2O + NADP+ + Temazepam (USP)
1035. RE3515: 3-(Methylthio)propionic acid <=> Propenoate + Methanethiol
1036. RE2823: (-)-Epicatechin <=> H+ + (-)-epicatechin sulfate
1037. R05590: Benzamide + H2O => Benzoate + NH3
1038. R05575: (Hydroxymethylphenyl)succinyl-CoA + NAD+ <=> Benzoylsuccinyl-CoA + NADH + H+
1039. R06412: trans-2-Methyl-5-isopropylhexa-2,5-dienoyl-CoA + H2O <=> 3-Hydroxy-2,6-dimethyl-5-methylene-heptanoyl-CoA
1040. R06411: cis-2-Methyl-5-isopropylhexa-2,5-dienoyl-CoA + H2O <=> 3-Hydroxy-2,6-dimethyl-5-methylene-heptanoyl-CoA
1041. RE2834: (-)-Epigallocatechin <=> H+ + (-)-epigallocatechin sulfate
1042. R06942: 5-Carboxy-2-pentenoyl-CoA + H2O <=> (3S)-3-Hydroxyadipyl-CoA
1043. R06941: (3S)-3-Hydroxyadipyl-CoA + NAD+ <=> 3-Oxoadipyl-CoA + NADH + H+
1044. R06983: S-(Hydroxymethyl)glutathione + NAD+ <=> S-Formylglutathione + NADH + H+
1045. RE1388: D-xylulose-1-phosphate <=> Glycolaldehyde + Glycerone phosphate
1046. RE2027: 5-S-cysteinyldopa + 1,4-benzothiazine-o-quinonimine <=> 5-(S-L-cysteinyl)-dopaquinone + 3,4-dihydro-1,4-benzothiazine-3-carboxylate
1047. RE2026: 5-(S-L-cysteinyl)-dopaquinone <=> H2O + H+ + 1,4-benzothiazine-o-quinonimine
1048. RE2029: H2O + benzothiazine <=> 3,5-dihydroxy-3,4-dihydro-1,4-benzothiazine
1049. RE2221: NADH + Oxygen + H+ + 8-dehydrocholesterol => H2O + NAD+ + 27alpha-hydroxy-8-dehydrocholesterol
1050. RE2404: UDPglucuronate + 3'-carboxy-alpha-chromanol => UDP + alpha-CEHC-glucuronide
1051. RE2405: UDPglucuronate + gama-carboxyethyl-hydroxychroman => UDP + gama-CEHC-glucuronide
1052. RE1050: H2O2 + cyanosulfurous acid anion <=> Cyanate + H+ + Sulfite
1053. RE3634: ATP + CoA + H2O + NAD+ + NADPH + Oxygen + 12(S)-hydroxy-(5Z,8Z,10E,14Z)-eicosatetraenoate => Acetyl-CoA + AMP + CoA + H2O2 + NADH + NADP+ + Pyrophosphate + H+ + 10-hydroxy-6,8,12-octadecatrienoate
1054. RE3623: ATP + CoA + H2O + NAD+ + Oxygen + 13-hydroxy-5,8,11-octadecatrienoate => Acetyl-CoA + AMP + CoA + H2O2 + NADH + Pyrophosphate + 11-hydroxy-7,9-hexadecadienoate
1055. RE3635: ATP + CoA + H2O + NAD+ + NADPH + Oxygen + 11-hydroxy-7,9-hexadecadienoate => Acetyl-CoA + AMP + CoA + H2O2 + NADH + NADP+ + Pyrophosphate + H+ + 9-hydroxy-5,7-tetradecadienoate
1056. RE2155: NADH + Oxygen + H+ + allopregnanolone => H2O + NAD+ + 21-hydroxyallopregnanolone
1057. RE2622: UDPglucuronate + 2-hydroxyamino-3,8-dimethylimidazo[4,5-f]quinoxaline => H+ + UDP + 2-hydroxyamino-MeIQx-N2-(beta-1-glucosiduronyl)-2-hydroxyamino-3,8-dimethylimidazo[4,5-f]quinoxaline
1058. RE2307: gonadotropin releasing hormone <=> gonadotropin releasing hormone 1-5 + glycyl-leucyl-arginyl-prolyl-glycinamide
1059. RE1063: H2O + dynorphin A 1-8 <=> dynorphin A (1-5) + dynorphin A (6-8)
1060. RE0904: H2O + dynorphin A <=> dynorphin A 1-8 + dynorphin A 9-17
1061. RE1064: H2O + dynorphin B <=> dynorphin A (1-5) + dynorphin B (10-13) + dynorphin B (6-9)
1062. RE0936: H2O + beta-casomorphin <=> L-Isoleucine + beta-casomorphin (1-6)
1063. RE0937: H2O + neocasomorphin <=> L-Isoleucine + neocasomorphin (1-5)
1064. RE0938: H2O + apelin-13 <=> L-Phenylalanine + apelin (1-12)
1065. RE3528: (-)-delta-(3',4',5'-trihydroxyphenyl)-gama-valerolactone 3'-sulfate <=> H+ + (-)-delta-(3',4',5'-trihydroxyphenyl)-gama-valerolactone 3',4'-disulfate
1066. RE3527: (-)-5-(3,4,5-trihydroxyphenyl)-gama-valerolactone <=> H+ + (-)-delta-(3',4',5'-trihydroxyphenyl)-gama-valerolactone 3'-sulfate
1067. RE2824: (-)-5-(3,4,5-trihydroxyphenyl)-gama-valerolactone <=> H+ + (-)-delta-(3',4',5'-trihydroxyphenyl)-gama-valerolactone 4'-sulfate
1068. RE2828: (-)-delta-(3',4',5'-trihydroxyphenyl)-gama-valerolactone 4'-sulfate <=> H+ + (-)-delta-(3',4',5'-trihydroxyphenyl)-gama-valerolactone 3',4'-disulfate
1069. RE2827: (-)-delta-(3',4',5'-trihydroxyphenyl)-gama-valerolactone 4'-sulfate <=> H+ + (-)-delta-(3',4',5'-trihydroxyphenyl)-gama-valerolactone 3',5'-disulfate
1070. RE2829: (-)-delta-(3',4',5'-trihydroxyphenyl)-gama-valerolactone 3',4'-disulfate <=> H+ + (-)-delta-(3',4',5'-trihydroxyphenyl)-gama-valerolactone 3',4',5'-trisulfate
1071. RE2822: (-)-delta-(3',4',5'-trihydroxyphenyl)-gama-valerolactone 3',5'-disulfate <=> H+ + (-)-delta-(3',4',5'-trihydroxyphenyl)-gama-valerolactone 3',4',5'-trisulfate
1072. RE2514: NO2- + H+ + hypochlorite <=> H2O + nitryl chloride
1073. RE2526: NADPH + H+ + dopaminochrome <=> NADP+ + leukoaminochrome
1074. RE2451: cholecystokinin-8 <=> H+ + cholecystokinin-8 sulfate
1075. RE2028: 3,4-dihydro-1,4-benzothiazine-3-carboxylate <=> CO2 + H+ + benzothiazine
1076. RE2328: H2O + neuromedin C <=> neuromedin C 1-8 + leucyl-methioninamide
1077. RE2265: H2O + somatostatin <=> L-Alanine + Glycine + Somatostatin fragment 3-14
1078. RE2268: H2O + kinetensin <=> L-Leucine + L-Phenylalanine + kinetensin 1-3 + kinetensin 4-7
1079. RE2269: H2O + kinetensin <=> L-Leucine + L-Phenylalanine + kinetensin 1-7
1080. RE2304: H2O + kinetensin <=> L-Leucine + kinetensin 1-3 + kinetensin 4-8
1081. RE2270: H2O + kinetensin <=> L-Leucine + kinetensin 1-8
1082. RE2272: H2O + neuromedin B <=> neuromedin B (1-3) + neuromedin B (4-10)
1083. RE2273: H2O + neuromedin N <=> L-Leucine + neuromedin N (1-4)
1084. RE2444: H2O + 5-HT-moduline <=> L-leucyl-L-serine + L-alanyl-L-leucine
1085. RE3381: H2O + alpha-CEHC-glucuronide <=> D-Glucuronate + H+ + 3'-carboxy-alpha-chromanol
1086. RE2541: H2O + gama-CEHC-glucuronide <=> D-Glucuronate + H+ + gama-carboxyethyl-hydroxychroman
1087. RE2445: H2O + N-acetyl-seryl-aspartyl-lysyl-proline <=> N-acetyl-seryl-aspartate + lysyl-proline
1088. RE3282: H2O + dermatan sulfate N-acetyl-D-galactosamine-4-sulfaten <=> Sulfate + dermatan sulfate N-acetyl-D-galactosamine + dermatan sulfate N-acetyl-D-galactosamine-4-sulfaten
1089. RE3283: H2O + chondroitin N-acetyl-D-galactosamine-6-sulfaten <=> Sulfate + Chondroitin + chondroitin N-acetyl-D-galactosamine-6-sulfaten
1090. RE3284: H2O + heparan sulfate N-acetyl-D-galactosamine-6-sulfaten <=> Sulfate + heparan sulfate N-acetyl-D-galactosamine + heparan sulfate N-acetyl-D-galactosamine-6-sulfaten
1091. RE3285: H2O + keratan sulfate N-acetyl-D-galactosamine-6-sulfaten <=> Sulfate + keratan sulfate N-acetyl-D-galactosamine + keratan sulfate N-acetyl-D-galactosamine-6-sulfaten
1092. RE2561: UDPglucuronate + bile alcohol => H+ + UDP + bile alcohol glucuronide
1093. RE2609: UDPglucuronate + alcohol acceptor of glucuronate => H+ + UDP + beta-D-glucuronoside-acceptor
1094. RE2755: H2O + acylethanolamide <=> Ethanolamine + Carboxylate
1095. RE2846: UDPglucuronate + acid acceptor of glucuronate => UDP + beta-D-glucuronoside-acceptor
1096. R00076: ATP + Phosphorylase b => ADP + Phosphorylase a
1097. R00106: NADPH + Ferricytochrome <=> NADP+ + Ferrocytochrome
1098. R00162: ATP + Protein <=> ADP + Phosphoprotein
1099. R00164: Phosphoprotein + H2O <=> Protein + Orthophosphate
1100. R00234: Acetyl-CoA + Peptide <=> CoA + Nalpha-Acetylpeptide
1101. R00275: O2.- + H+ <=> H2O2 + Oxygen
1102. R00329: Nucleoside diphosphate + H2O => Nucleotide + Orthophosphate
1103. R00334: ATP + Nucleoside phosphate <=> ADP + GDP
1104. R00379: Deoxynucleoside triphosphate + DNA <=> Pyrophosphate + DNA
1105. R00383: Acyl-CoA + H2O <=> CoA + Carboxylate
1106. R00388: Acyl-CoA + Oxygen => trans-2,3-Dehydroacyl-CoA + H2O2
1107. R00392: Acyl-CoA + Acceptor <=> 2,3-Dehydroacyl-CoA + Reduced acceptor
1108. R00395: Acyl-CoA + Glycine <=> CoA + N-Acylglycine
1109. R00444: Nucleoside triphosphate + RNA <=> Pyrophosphate + RNA
1110. R00598: S-Adenosyl-L-methionine + tRNA => S-Adenosyl-L-homocysteine + tRNA containing N2-methylguanine
1111. R00600: S-Adenosyl-L-methionine + tRNA => S-Adenosyl-L-homocysteine + tRNA containing N7-methylguanine
1112. R00601: S-Adenosyl-L-methionine + tRNA => S-Adenosyl-L-homocysteine + tRNA containing 5-methylaminomethyl-2-thiouridylate
1113. R00625: Primary alcohol + NADP+ <=> Aldehyde + NADPH
1114. R00634: Aldehyde + NADP+ + H2O <=> Acid + NADPH
1115. R01029: Acylcholine + H2O => Choline + Carboxylate
1116. R01122: Isopentenyl diphosphate + tRNA <=> Pyrophosphate + tRNA containing 6-isopentenyladenosine
1117. R01139: dATP + D-Glucose => dADP + D-Glucose 6-phosphate
1118. R01140: dATP + D-Fructose => dADP + D-Fructose 6-phosphate
1119. R01195: Reduced ferredoxin + NADP+ <=> Oxidized ferredoxin + NADPH + H+
1120. R01263: N-Acyl-L-amino acid + H2O <=> Carboxylate + L-Amino acid
1121. R01327: ITP + D-Mannose => IDP + D-Mannose 6-phosphate
1122. R01330: dATP + D-Mannose => dADP + D-Mannose 6-phosphate
1123. R01375: L-Glutamine + Phenylpyruvate <=> 2-Oxoglutaramate + L-Phenylalanine
1124. R01402: 5'-Methylthioadenosine + Orthophosphate => Adenine + S-Methyl-5-thio-D-ribose 1-phosphate
1125. R01404: Acyl-[acyl-carrier protein] + NADP+ <=> trans-2,3-Dehydroacyl-[acyl-carrier protein] + NADPH + H+
1126. R01501: Glycosyl-N-acylsphingosine + H2O => Sugar + N-Acylsphingosine
1127. R01705: Hexadecanoic acid + Protein <=> Palmitoyl-protein + H2O
1128. R01810: N-Acyl-O-acetylneuraminate + H2O => N-Acetylneuraminate + Acetate
1129. R01886: N(omega)-(ADP-D-ribosyl)-L-arginine + H2O <=> L-Arginine + ADPribose
1130. R01931: Thiosulfate + Hydrogen cyanide <=> Sulfite + Thiocyanate
1131. R01964: ITP + D-Glucosamine => IDP + D-Glucosamine 6-phosphate
1132. R01965: dATP + D-Glucosamine => dADP + D-Glucosamine 6-phosphate
1133. R02048: (R)-3-Amino-2-methylpropanoate + 2-Oxoglutarate <=> 2-Methyl-3-oxopropanoate + L-Glutamate
1134. R02050: (R)-3-Amino-2-methylpropanoate + Pyruvate <=> 2-Methyl-3-oxopropanoate + L-Alanine
1135. R02122: 3'-Phosphoadenylyl sulfate + N-Desulfoheparin => Adenosine 3',5'-bisphosphate + Heparin
1136. R02222: Stearoyl-CoA + Reduced acceptor + Oxygen => Oleoyl-CoA + Acceptor + H2O
1137. R02248: 3'-Phosphopolynucleotide + H2O <=> Polynucleotide + Orthophosphate
1138. R02249: 5'-Phosphopolynucleotide + H2O <=> Polynucleotide + Orthophosphate
1139. R02299: alpha-D-Ribose 1-phosphate <=> alpha-D-Ribose 5-phosphate
1140. R02387: Acetyl-CoA + Aniline <=> CoA + N-Acetylarylamine
1141. R02418: Ubiquitin C-terminal thiolester + H2O <=> Ubiquitin + Thiol
1142. R02430: ATP + Erythritol => ADP + D-Erythritol 4-phosphate
1143. R02513: NG,NG-Dimethyl-L-arginine + H2O => Dimethylamine + L-Citrulline
1144. R02580: Prostaglandin E2 + NAD+ <=> (5Z,13E)-11alpha-Hydroxy-9,15-dioxoprost-13-enoate + NADH
1145. R02584: ATP + Protein tyrosine => ADP + Protein tyrosine phosphate
1146. R02585: Protein tyrosine phosphate + H2O <=> Protein tyrosine + Orthophosphate
1147. R02586: 3'-Phosphoadenylyl sulfate + Protein tyrosine => Adenosine 3',5'-bisphosphate + Protein tyrosine-O-sulfate
1148. R02621: Peptidyl-L-arginine + H2O => Protein L-citrulline + NH3
1149. R02767: (3R)-3-Hydroxyacyl-[acyl-carrier protein] + NADP+ <=> 3-Oxoacyl-[acyl-carrier protein] + NADPH
1150. R02768: Acyl-[acyl-carrier protein] + Malonyl-[acyl-carrier protein] => 3-Oxoacyl-[acyl-carrier protein] + CO2 + Acyl-carrier protein
1151. R02769: N-Acylneuraminate 9-phosphate + Orthophosphate => N-Acyl-D-mannosamine 6-phosphate + Phosphoenolpyruvate + H2O
1152. R02814: Oleoyl-[acyl-carrier protein] + H2O => Acyl-carrier protein + (9Z)-Octadecenoic acid
1153. R02848: ATP + D-Hexose => ADP + D-Hexose 6-phosphate
1154. R02849: ITP + D-Hexose => IDP + D-Hexose 6-phosphate
1155. R02850: dATP + D-Hexose => dADP + D-Hexose 6-phosphate
1156. R02865: ATP + D-Sorbitol => ADP + Sorbitol 6-phosphate
1157. R02867: ITP + D-Sorbitol => IDP + Sorbitol 6-phosphate
1158. R02868: dATP + D-Sorbitol => dADP + Sorbitol 6-phosphate
1159. R02903: ATP + Rhodopsin => ADP + Phosphorhodopsin
1160. R02961: S-Adenosyl-L-methionine + DNA adenine => S-Adenosyl-L-homocysteine + DNA 6-methylaminopurine
1161. R03020: tRNA uridine <=> tRNA pseudouridine
1162. R03042: Polyphosphate + H2O => Polyphosphate + Orthophosphate
1163. R03173: 2-Methylbutanoyl-CoA + Acceptor <=> 2-Methylbut-2-enoyl-CoA + Reduced acceptor
1164. R03176: 3beta-Hydroxy-delta5-steroid + NAD+ <=> 3-Oxo-delta5-steroid + NADH
1165. R03274: ATP + beta-Adrenergic receptor <=> ADP + Phospho-beta-adrenergic receptor
1166. R03319: alpha-D-Hexose 1-phosphate <=> alpha-D-Hexose 6-phosphate
1167. R03344: N,N-Dimethylaniline + Oxygen + NADPH => N,N-Dimethylaniline N-oxide + NADP+ + H2O
1168. R03422: 2',3'-Cyclic nucleotide + H2O <=> Nucleoside 2'-phosphate
1169. R03449: ATP + [Pyruvate dehydrogenase (lipoamide)] => ADP + [Pyruvate dehydrogenase (lipoamide)] phosphate
1170. R03450: [Pyruvate dehydrogenase (lipoamide)] phosphate + H2O => [Pyruvate dehydrogenase (lipoamide)] + Orthophosphate
1171. R03493: 3-Hydroxy-3-(4-methylpent-3-en-1-yl)glutaryl-CoA <=> 3-(4-Methylpent-3-en-1-yl)-pent-2-enedioyl-CoA + H2O
1172. R03516: ATP + [3-Methyl-2-oxobutanoate dehydrogenase (lipoamide)] => ADP + [3-Methyl-2-oxobutanoate dehydrogenase (lipoamide)] phosphate
1173. R03528: RS-CH2-CH(NH3+)COO- + H2O => RSH + NH3 + Pyruvate
1174. R03552: Acetyl-CoA + Histone <=> CoA + Acetylhistone
1175. R03553: 3'-Phosphoadenylyl sulfate + Keratan sulfate => Adenosine 3',5'-bisphosphate + Keratan sulfate
1176. R03557: R-CHOH-R' + NADP+ <=> R-CO-R' + NADPH
1177. R03632: ATP + Protamine <=> ADP + O-Phosphoprotamine
1178. R03681: UDPglucose + Glycogenin => UDP + Glucosylglycogenin
1179. R03701: S-Adenosyl-L-methionine + Thiopurine => S-Adenosyl-L-homocysteine + Thiopurine S-methylether
1180. R03716: Chlordecone alcohol + NADP+ <=> Chlordecone + NADPH
1181. R03779: Octanoyl-CoA + L-Carnitine => CoA + L-Octanoylcarnitine
1182. R03788: S-Adenosyl-L-methionine + m7G(5')pppAm => S-Adenosyl-L-homocysteine + m7G(5')pppm6Am (mRNA containing an N6,2'-O-dimethyladenosine cap)
1183. R03789: tRNA guanine + Queuine <=> tRNA queuine + Guanine
1184. R03805: S-Adenosyl-L-methionine + G(5')pppR-RNA => S-Adenosyl-L-homocysteine + m7G(5')pppR-RNA
1185. R03828: GTP + (5')ppPur-mRNA <=> Pyrophosphate + G(5')pppPur-mRNA
1186. R03840: ATP + 5'-Dephospho-DNA <=> ADP + 5'-Phospho-DNA
1187. R03862: L-Arginyl-tRNA(Arg) + Protein <=> tRNA + Peptidyl-L-arginine
1188. R03876: ATP + Ubiquitin + Protein lysine => AMP + Pyrophosphate + Protein N-ubiquityllysine
1189. R03899: N1-Acetylspermine + Oxygen + H2O => N1-Acetylspermidine + 3-Aminopropanal + H2O2
1190. R03912: Peptidylglycine + Ascorbate + Oxygen => Peptidyl(2-hydroxyglycine) + Dehydroascorbate + H2O
1191. R03938: S-Adenosyl-L-methionine + Histone-L-lysine => S-Adenosyl-L-homocysteine + Histone N6-methyl-L-lysine
1192. R03983: Protein glutamine + Alkylamine => Protein N5-alkylglutamine + NH3
1193. R03986: UDP-sugar + H2O <=> UMP + Sugar 1-phosphate
1194. R03987: 3'-Phosphoadenylyl sulfate + Taurolithocholate => Adenosine 3',5'-bisphosphate + Taurolithocholate sulfate
1195. R03992: Tetradecanoyl-CoA + Glycylpeptide <=> CoA + N-Tetradecanoylglycylpeptide
1196. R04058: L-Glutaminyl-peptide => 5-Oxoprolyl-peptide + NH3
1197. R04064: 3'-Phosphoadenylyl sulfate + Heparin-glucosamine => Adenosine 3',5'-bisphosphate + Heparin-glucosamine 3-O-sulfate
1198. R04072: Dolichyl phosphate D-mannose + Protein <=> Dolichyl phosphate + O-D-Mannosylprotein
1199. R04073: Peptide L-aspartate + 2-Oxoglutarate + Oxygen => Peptide 3-hydroxy-L-aspartate + Succinate + CO2
1200. R04096: 3-Methylbutanoyl-CoA + Acceptor <=> 3-Methylcrotonyl-CoA + Reduced acceptor
1201. R04120: Protein L-methionine + Oxidized thioredoxin + H2O <=> Protein L-methionine S-oxide + Thioredoxin
1202. R04176: NAD+ + ADP-D-ribosyl-acceptor <=> Nicotinamide + ADP-D-ribosyl-acceptor
1203. R04190: S-Adenosyl-L-methionine + Protein L-isoaspartate => S-Adenosyl-L-homocysteine + Protein L-isoaspartate methyl ester
1204. R04238: N-Substituted aminoacyl-tRNA + H2O <=> N-Substituted amino acid + tRNA
1205. R04239: Peptidyl-L-lysyl-peptide + H2O + Oxygen => Peptidyl-allysyl-peptide + NH3 + H2O2
1206. R04273: Peptidylproline (omega=180) <=> Peptidylproline (omega=0)
1207. R04274: ATP + RNA 3'-terminal-phosphate => AMP + Pyrophosphate + RNA terminal-2',3'-cyclic-phosphate
1208. R04291: UDP-N-acetyl-D-glucosamine + Lysosomal-enzyme D-mannose <=> UMP + Lysosomal-enzyme N-acetyl-D-glucosaminyl-phospho-D-mannose
1209. R04314: DNA containing 6-O-methylguanine + Protein cysteine <=> Protein S-methyl-L-cysteine + DNA containing guanine
1210. R04319: trans-2,3-Didehydroacyl-CoA + NADP+ <=> trans,trans-2,3,4,5-Tetradehydroacyl-CoA + NADPH
1211. R04328: 5alpha-Cholest-8-en-3beta-ol + CO2 + H2O + NADP+ <=> Methostenol + Oxygen + NADPH + H+
1212. R04373: Glycoprotein N-acetyl-D-glucosaminyl-phospho-D-mannose + H2O <=> N-Acetyl-D-glucosamine + Glycoprotein phospho-D-mannose
1213. R04389: Heparosan-N-sulfate D-glucuronate <=> Heparosan-N-sulfate L-iduronate
1214. R04433: Reduced electron-transferring flavoprotein + Ubiquinone <=> Electron-transferring flavoprotein + Ubiquinol
1215. R04462: (3R)-3-Hydroxypalmitoyl-[acyl-carrier protein] <=> 2-Hexadecenoyl-[acyl-carrier protein] + H2O
1216. R04481: S-Adenosyl-L-methionine + 2-(3-Carboxy-3-aminopropyl)-L-histidine => S-Adenosyl-L-homocysteine + 2-[3-Carboxy-3-(methylammonio)propyl]-L-histidine
1217. R04483: 3beta-Hydroxy-4beta-methyl-5alpha-cholest-7-ene-4alpha-carboxylate + NAD+ <=> 4alpha-Methyl-5alpha-cholest-7-en-3-one + CO2 + NADH
1218. R04496: S-Adenosyl-L-methionine + Protein C-terminal S-farnesyl-L-cysteine => S-Adenosyl-L-homocysteine + Protein C-terminal S-farnesyl-L-cysteine methyl ester